Proteins used in this study
Complement Evasion Mediated by Enhancement of Captured Factor H: Implications for Protection of Self-Surfaces from Complement. Andrew P. Herbert, et al. J Immunol. 2015 Nov 15;195(10):4986-4998. PMC4635569, FIGURE 1

Proteins used in this study. (A) The alternative pathway produces, spontaneously, low levels of C3b from inert C3. Nascent C3b can attach to nearby surfaces via its TED. C3b also binds FB, forming C3bB. Factor D (FD) cleaves the FB portion of C3bB, yielding C3bBb. C3bBb converts C3 to C3b (+ C3a), establishing a positive-feedback loop for C3b production. On a self-surface, FH competes with FB for C3b binding and accelerates decay of C3bBb. C3b can be degraded to iC3b by FI with FH as cofactor and then via C3dg (+ C3c) to C3d, equating to the TED of C3b. (B) Ovals represent CCPs 1–20 in FH; locations of N-glycans are indicated by rectangles. Horizontal lines above the ovals designate CCPs involved in binding C3b (ovals with thicker outline), self-surface markers (pale shading), and C3d (pale shading plus thicker outline); dashed lines indicate constitutively occluded binding sites. (C) N-terminally His6-tagged SUMO fusions (s) with sequences from the N-terminal domain of D39 PspC (residue numbering includes signaling sequence) were created. The sPspCN37–140 or the product (PspCN) following cleavage of and removal of the fusion partner was used for most experiments.

Possible Homo sapiens genes, matched automatically to the figure's text: CFH, C3, FH
